Globo-A
KEGG glycan G00474
Also called: Type IV A antigen; (Gal)3 (GalNAc)2 (Glc)1 (LFuc)1 (Cer)1

Properties:
- Mass: 1201.1 (Cer)
- Composition: (Gal)3 (GalNAc)2 (Glc)1 (LFuc)1 (Cer)1

Pathways:
- Glycosphingolipid biosynthesis - globo and isoglobo series (map00603)
- Metabolic pathways (map01100)

Networks:
- Blood group carbohydrate antigen biosynthesis (nt06035)

Classification:
- Lipids > SP  Sphingolipids > SP05 Neutral glycosphingolipids > SP0502 Galalpha1-4Galbeta1-4Glc- (Globo series)
- Blood groups and carbohydrate antigens [br08110.html] > ABO blood group
- Glycan epitopes [br08111.html]
